EC 4.1.1.50: adenosylmethionine decarboxylase (BRENDA) (part 5 of 5)
Reaction: S-adenosyl-L-methionine = S-adenosyl 3-(methylsulfanyl)propylamine + CO2

Makhoba, X.; Burger, A.; Coertzen, D.; Zininga, T.; Birkholtz, L.; Shonhai, A. Use of a chimeric Hsp70 to enhance the quality of recombinant Plasmodium falciparum S-adenosylmethionine decarboxylase protein produced in Escherichia coli (2016), PLoS ONE, 11, e0152626 .
Organisms: Plasmodium falciparum
Protein: A0A1D3TG90
Cloning: expression in Escherichia coli
Application: synthesis (coexpression of S-adenosylmethionine decarboxylase with chimeric protein KPf, which is made up of the ATPase domain of Escherichia coli DnaK and the substrate binding domain of Plasmodium falciparum Hsp70, and DnaK in Escherichia coli cells. The recombinant protein exhibits improved activity compared to protein coexpressed with overexpressed DnaK)

Liao, C.; Wang, Y.; Tan, X.; Sun, L.; Liu, S. Discovery of novel inhibitors of human S-adenosylmethionine decarboxylase based on in silico high-throughput screening and a non-radioactive enzymatic assay (2015), Sci. Rep., 5, 10754 .
Organisms: Homo sapiens
Substrates and products: S-adenosyl-L-methionine -> S-adenosyl 3-(methylthio)propylamine + CO2
Inhibitors (-): 2-amino-3-[(E)-(2-fluorophenyl)diazenyl]-4,5,6,7-tetrahydro-8H-cyclopenta[d]pyrazolo[1,5-a]pyrimidin-8-one (compound shows comparable inhibitory effects as methylglyoxal bis(guanylhydrazone)); methylglyoxal bis(guanylhydrazone)
KM: 0.0031 mM for S-adenosyl-L-methionine (pH not specified in the publication, 37°C)
kcat/KM: 20 mM-1 s-1 for S-adenosyl-L-methionine (pH not specified in the publication, 37°C)
Crystal structure: docking of inhibitor 2-amino-3-[(E)-(2-fluorophenyl)diazenyl]-4,5,6,7-tetrahydro-8H-cyclopenta[d]pyrazolo[1,5-a]pyrimidin-8-one, compound binds the enzyme with interactions similar to known inhibitors. The major interactions are the ring-ring stacking interactions with Phe7 and Phe223, the polar interactions with the side-chain or main-chain atoms of Leu65, Ser68, Glu67, Asn224, and Cys226
Application: analysis (development of a simple, economic, and non-radioactive spectrometric enzymatic assay, which can be adapted for experimental high-throughput screening of AdoMetDC inhibitors)
Names used: AdoMetDC